CABP7 (Homo sapiens): relations recorded in Comparative Toxicogenomics Database

CABP7 is affected by 2,2',4,4'-Tetrabromodiphenyl ether [PMID 19095052]; 3,3',5,5'-tetrabromobisphenol A [PMID 31326446]; 8-Br-cAMP [PMID 22079614]; Aflatoxin B2 alpha [PMID 30157460]; Arsenic [PMID 25304211]; Licochalcone B [PMID 33647349]; Tetrachlorobisphenol A [PMID 31326446]; acrylamide [PMID 32763439]; aflatoxin B1 [PMID 22100608]; benzo[a]pyrene [PMID 27901495, 30157460]; bisphenol F [PMID 33476716]; butanal [PMID 26079696]; malathion [PMID 37047231]; rotenone [PMID 29955902]; trichostatin A [PMID 24935251]; valproic acid [PMID 25979313, 29154799].